MNXR198360: 7,8-dihydroneopterin-3'-triphosphate glycolaldehyde-phosphate-lyase [6-(hydroxymethyl)-7,8-dihydropterin-forming]

Reaction: 7,8-dihydroneopterin 3'-triphosphate = 6-hydroxymethyl-7,8-dihydropterin + glycolaldehyde triphosphate
Mass and charge balanced.
Compounds:
- 7,8-dihydroneopterin 3'-triphosphate (MNXM1369355; chebi:58462), C9H12N5O13P3, charge -4, SMILES NC1=NC2=C(N=C([C@H](O)[C@H](O)COP(=O)([O-])OP(=O)([O-])OP(=O)([O-])[O-])CN2)C(=O)N1
- 6-hydroxymethyl-7,8-dihydropterin (MNXM728662; chebi:44841), C7H9N5O2, charge 0, SMILES NC1=NC2=C(N=C(CO)CN2)C(=O)N1
- glycolaldehyde triphosphate (MNXM745080; chebi:136833), C2H3O11P3, charge -4, SMILES O=CCOP(=O)([O-])OP(=O)([O-])OP(=O)([O-])[O-]
EC numbers: 4.1.2.60 (dihydroneopterin triphosphate aldolase)

The same reaction in each source database:
- KEGG R11719 (7,8-dihydroneopterin-3'-triphosphate glycolaldehyde-phosphate-lyase [6-(hydroxymethyl)-7,8-dihydropterin-forming]): 7,8-Dihydroneopterin 3'-triphosphate <=> 6-(Hydroxymethyl)-7,8-dihydropterin + Glycolaldehyde triphosphate
- MetaCyc RXN-18377: 7,8-dihydroneopterin 3'-triphosphate => 6-(hydroxymethyl)-7,8-dihydropterin + glycolaldehyde triphosphate
- Rhea 52772: 7,8-dihydroneopterin 3'-triphosphate = glycolaldehyde triphosphate + 6-hydroxymethyl-7,8-dihydropterin
